hsa-miR-6736-5p
Homo sapiens, miRTarBase

Content: experimentally tested microRNA to target interactions; genes are those of the organism named

Weak evidence from HITS-CLIP, PMID 19536157 (3):
NRF1, STON2, USF3

Weak evidence from HITS-CLIP, PMID 23313552 (14):
AGMAT, ANP32B, ATL2, C3orf70, CDC73, DAND5, EXOSC2, FAM151B, HPSE, LAX1, MCF2L2, RETREG2, TMEM184C, TUFT1

Weak evidence from HITS-CLIP, PMID 23706177 (9):
- SLC33A1 (solute carrier family 33 member 1)
- PRRG4 (proline rich and Gla domain 4)
- A1BG (alpha-1-B glycoprotein)
- PSMD9 (proteasome 26S subunit, non-ATPase 9)
- XIAP (X-linked inhibitor of apoptosis)
- MED28 (mediator complex subunit 28)
- CA6 (carbonic anhydrase 6)
- PARD6B (par-6 family cell polarity regulator beta)
- TIMM10B (translocase of inner mitochondrial membrane 10B)

Weak evidence from HITS-CLIP, PMID 23824327 (25):
ACAP2, ARK2C, ATP5MC3, CCNG1, CCT4, CDC14B, COX18, CRKL, DSN1, EHD4, KIT, MELK, MSH5, NDUFB5, OSBPL10, RNASEH2B, RPL18A, SERPINH1, SNRPD1, TBC1D24, TBCK, TENT4B, TMEM65, USP1, ZNF107

Weak evidence from HITS-CLIP, PMID 24906430 (3):
- ANGPT4 (angiopoietin 4)
- SPRYD4 (SPRY domain containing 4)
- TANGO2 (transport and golgi organization 2 homolog)

Weak evidence from HITS-CLIP, PMID 27418678 (4):
ZNF417, LETM1, TRMT2B, SSBP2

Weak evidence from HITS-CLIP, PMID 28735896 (1):
MET

Weak evidence from PAR-CLIP, HITS-CLIP, PMID 21572407 (1):
- ULK1 (unc-51 like autophagy activating kinase 1)

Weak evidence from PAR-CLIP, PMID 20371350 (4):
CDC50B, DCAF7, SLC25A44, TNFRSF10A

Weak evidence from PAR-CLIP, PMID 21572407 (13):
PTK6, SERPING1, ZNF766, LYRM4, RAB3D, GABPB1, RPL32, SLC71A3P, YARS1, SESN2, ZNF695, SMARCA5, SACK1F

Weak evidence from PAR-CLIP, PMID 22012620 (1):
ATP6V1C1

Weak evidence from PAR-CLIP, PMID 22100165 (1):
- TMPRSS4 (transmembrane serine protease 4)

Weak evidence from PAR-CLIP, PMID 22291592 (2):
- GJA5 (gap junction protein alpha 5)
- TXNDC16 (thioredoxin domain containing 16)

Weak evidence from PAR-CLIP, PMID 23446348 (11):
- CERS2 (ceramide synthase 2)
- CLEC4E (C-type lectin domain family 4 member E)
- CNTN4 (contactin 4)
- DIABLO (diablo IAP-binding mitochondrial protein)
- DMKN (dermokine)
- H2AC20 (H2A clustered histone 20)
- HDGF (heparin binding growth factor)
- KCNMB1 (potassium calcium-activated channel subfamily M regulatory beta subunit 1)
- NACC2 (NACC family member 2)
- SGMS2 (sphingomyelin synthase 2)
- TFPI (tissue factor pathway inhibitor)

Weak evidence from PAR-CLIP, PMID 23592263 (14):
SAA1, XRCC3, FLVCR1, PPP2R5E, POLR1F, CYP11A1, PRRT2, VMA22, SETD1B, ARMCX6, MRPS17, TAOK1, ZNF28, PLIN3

Weak evidence from PAR-CLIP, PMID 24398324 (4):
- USP14 (ubiquitin specific peptidase 14)
- GIGYF1 (GRB10 interacting GYF protein 1)
- EEF2 (eukaryotic translation elongation factor 2)
- PTGR3 (prostaglandin reductase 3)

Weak evidence from PAR-CLIP, PMID 26701625 (17):
MTX3 PTMA RNPS1 SF1 MON2 HS6ST1 N4BP1 PTPN9 DUS2 NTSR1 UNC5B AMD1 RNF40 SIRPA RNF187 FOSL1 ATG9A

Weak evidence from PAR-CLIP, PMID 27292025 (36):
- GNL3L (G protein nucleolar 3 like)
- TLCD2 (TLC domain containing 2)
- NR2F6 (nuclear receptor subfamily 2 group F member 6)
- HARBI1 (harbinger transposase derived 1)
- OCIAD2 (OCIA domain containing 2)
- SOCS5 (suppressor of cytokine signaling 5)
- CCL16 (C-C motif chemokine ligand 16)
- STK32A (serine/threonine kinase 32A)
- MYDGF (myeloid derived growth factor)
- GABPB2 (GA binding protein transcription factor subunit beta 2)
- ZNF555 (zinc finger protein 555)
- ZNF747 (zinc finger protein 747)
- SASH1 (SAM and SH3 domain containing 1)
- ZNF157 (zinc finger protein 157)
- PPM1K (protein phosphatase, Mg2+/Mn2+ dependent 1K)
- ZNF716 (zinc finger protein 716)
- IRAK2 (interleukin 1 receptor associated kinase 2)
- RILPL1 (Rab interacting lysosomal protein like 1)
- VDR (vitamin D receptor)
- PPIL4 (peptidylprolyl isomerase like 4)
- GAN (gigaxonin)
- SSTR2 (somatostatin receptor 2)
- SLC30A4 (solute carrier family 30 member 4)
- SHOC2 (SHOC2 leucine rich repeat scaffold protein)
- ZNF641 (zinc finger protein 641)
- IL17RB (interleukin 17 receptor B)
- EXPH5 (exophilin 5)
- FCRL2 (Fc receptor like 2)
- KCNIP3 (potassium voltage-gated channel interacting protein 3)
- SALL4 (spalt like transcription factor 4)
- MBD3 (methyl-CpG binding domain protein 3)
- ALDOA (aldolase, fructose-bisphosphate A)
- COL9A2 (collagen type IX alpha 2 chain)
- VPS53 (VPS53 subunit of GARP complex)
- STEAP2 (STEAP2 metalloreductase)
- RTCB (RNA 2',3'-cyclic phosphate and 5'-OH ligase)
